Caption: IL-7 signaling pathways. IL-7 must combine with the IL-7R to carry out its biological function. IL-7R is a transmembrane heterodimer consisting of the α chain and γ chain (common γ chain, γc chain). IL-7Rα is used by IL-7R and the thymic stromal lymphopoietin receptor (TSLPR), while γc is shared by IL-7R, IL-2R, IL-4R, IL-9R, IL-15R, and IL-21R. JAK-STAT, PI3K-Akt, and MAPK pathways are involved in IL-7 signaling transduction. When IL-7 binds to IL-7Rα, the α and γc chains dimerize. JAK1 and JAK3 are major kinases that respond to IL-7/IL-7R signaling in the JAK-STAT pathway. Myc interacting zinc finger protein 1 (Miz1) recruits JAK1 to IL-7Rα. The phosphorylation of JAK1 and JAK3 triggers STAT5 phosphorylation and dimerization to upregulate anti-apoptotic gene expression and downregulate pro-apoptotic gene expression. In addition, the MAPK pathway is also activated by the phosphorylated JAK1 and JAK3. When p85 tethers to IL-7Rα, the PI3K-Akt pathway is activated. Subsequently, the Akt is phosphorylated, which then induces glucose metabolism regulator gene expression, and inhibits p27 kinase inhibitor protein 1 (p27kip1) expression with phosphorylated Forkhead box protein 1 (FOXO1).
Paper: The Broad Immunomodulatory Effects of IL-7 and Its Application In Vaccines. Juan Huang, et al. Front Immunol. 2021;12:680442. PMC8702497, F3
Pathway figure: Broad Immunomodulatory Effects of IL-7 and Its Application In Vaccines
